Reactions of EC class 2.3.1 outside named pathways (BKMS-react) (part 3 of 6)

- glycerol-3-phosphate 2-O-acyltransferase (EC 2.3.1.198): docosanoyl-CoA + sn-glycerol 3-phosphate = coenzyme A + 2-docosanoyl-glycerol 3-phosphate
   note: natural substrates
   ids: MetaCyc RXN-13736
- glycerol-3-phosphate 2-O-acyltransferase (EC 2.3.1.198): 22-hydroxy-docosanoyl-CoA + sn-glycerol 3-phosphate = coenzyme A + 2-omega-hydroxy-C22:0-LPA
   note: natural substrates
   ids: MetaCyc RXN-13803
- glycerol-3-phosphate 1-O-acyltransferase (EC 2.3.1.15): hexadecanedioyl-CoA + sn-glycerol 3-phosphate = coenzyme A + 1-C16:0-alpha,omega-dicarboxyl-2-lysophosphatidate
   note: natural substrates
   ids: MetaCyc RXN-13805
- anthocyanidin 3-O-glucoside 6''-O-acyltransferase (EC 2.3.1.215): (E)-4-coumaroyl-CoA + anthocyanidin-3-O-beta-D-glucoside = coenzyme A + anthocyanidin-3-O-[6-O-(hydroxycinnamoyl)-beta-D-glucoside]
   note: natural substrates
   ids: MetaCyc RXN-13959
-  (EC 2.3.1): 2-lysophosphatidyl-D-myo-inositol + acyl-CoA = 1-phosphatidyl-1D-myo-inositol + coenzyme A
   note: natural substrates, generic
   ids: MetaCyc RXN-14248
-  (EC 2.3.1.al): 1-O-sinapoyl-beta-D-glucose + cyanidin 3-O-[6-O-(4-O-beta-D-glucosyl-p-coumaroyl)-2-O-(beta-D-xylosyl)-beta-D-glucosyl]-5-O-(6-O-malonyl-beta-D-glucoside) = arabidopsis anthocyanin A11 + D-glucopyranose
   note: natural substrates
   ids: MetaCyc RXN-14355
- tRNAPhe {7-[3-amino-3-(methoxycarbonyl)propyl]wyosine37-N}-methoxycarbonyltransferase (EC 2.3.1.231): S-adenosyl-L-methionine + 7-[4-methoxy-(2-hydroxy-3-amino-3-carboxypropyl)]-wyosine37 in tRNAPhe + CO2 = 2-hydroxy-wybutosine37 in tRNAPhe + S-adenosyl-L-homocysteine + H+
   note: natural substrates, nucleotide
   ids: MetaCyc RXN-14540
- polysialic-acid O-acetyltransferase (EC 2.3.1.136): alpha 2,8-linked polysialate + acetyl-CoA = alpha 2,8-linked polysialate acetylated at O-9 + coenzyme A
   note: natural substrates, generic, polymer
   ids: MetaCyc RXN-15208
- glycine N-acyltransferase (EC 2.3.1.13): 3-phenylpropanoyl-CoA + glycine = N-(3-phenylpropanoyl)glycine + coenzyme A + H+
   note: natural substrates
   ids: MetaCyc RXN-15657
- glycine N-acyltransferase (EC 2.3.1.13): trans-cinnamoyl-CoA + glycine = N-(cinnamoyl)glycine + coenzyme A + H+
   note: natural substrates
   ids: MetaCyc RXN-15658
-  (EC 2.3.1): monacolin J acid + 2-dimethylbutanoyl-S-methyl-mercaptopropanoate = simvastatin acid + methyl-mercaptopropanoate
   note: natural substrates
   ids: MetaCyc RXN-15722
-  (EC 2.3.1): blasticidin S + acetyl-CoA = N-acetylblasticidin S + coenzyme A + H+
   note: natural substrates
   ids: MetaCyc RXN-15940
- 1-acylglycerol-3-phosphate O-acyltransferase (EC 2.3.1.51): palmitoyl-[acp] + 1-stearoyl-sn-glycerol 3-phosphate = 1-stearoyl-2-palmitoyl-sn-glycerol 3-phosphate + soluble [acyl-carrier protein]
   note: natural substrates, generic, protein
   ids: MetaCyc RXN-16025
-  (EC 2.3.1): acyl-[acyl-carrier protein] + 1-lysophosphatidate = phosphatidate + soluble [acyl-carrier protein]
   note: natural substrates, generic, protein
   ids: MetaCyc RXN-16075
- 1-acylglycerol-3-phosphate O-acyltransferase (EC 2.3.1.51): stearoyl-[acp] + 1-stearoyl-sn-glycerol 3-phosphate = 1-stearoyl-2-stearoyl-sn-glycerol 3-phosphate + soluble [acyl-carrier protein]
   note: natural substrates, generic, protein
   ids: MetaCyc RXN-16076
- 1-acylglycerol-3-phosphate O-acyltransferase (EC 2.3.1.51): oleoyl-[acp] + 1-stearoyl-sn-glycerol 3-phosphate = 1-stearoyl-2-oleoyl-sn-glycerol 3-phosphate + soluble [acyl-carrier protein]
   note: natural substrates, generic, protein
   ids: MetaCyc RXN-16077
-  (EC 2.3.1): decanoyl-CoA + (S)-2-aminobutanoate + H+ = (S)-3-aminotridecan-4-one + coenzyme A + CO2
   note: natural substrates
   ids: MetaCyc RXN-16243
- [Wnt protein] O-palmitoleoyl transferase (EC 2.3.1.250): palmitoleoyl-CoA + [Wnt protein]-L-serine = coenzyme A + [Wnt protein]-O-palmitoleoyl-L-serine
   note: natural substrates, protein
   ids: MetaCyc RXN-16481
-  (EC 2.3.1): benzoyl-CoA + pyrrothine = benzoyl-pyrrothine + coenzyme A
   note: natural substrates
   ids: MetaCyc RXN-16658,RXN-16662
-  (EC 2.3.1): benzoyl-CoA + holothin = benzoyl-holothin + coenzyme A
   note: natural substrates
   ids: MetaCyc RXN-16661
-  (EC 2.3.1): 3,5,7,9,11,13,15,17,19-nonaoxohenicosanoate + H+ + NADPH + dioxygen = homo-UWM6 + CO2 + H2O + NADP+
   note: natural substrates
   ids: MetaCyc RXN-16842
-  (EC 2.3.1): propanoyl-[acp] + malonyl-CoA + H2O + H+ = 3,5,7,9,11,13,15,17,19-nonaoxohenicosanoate + soluble [acyl-carrier protein] + coenzyme A + CO2
   note: natural substrates, generic, protein
   ids: MetaCyc RXN-16843
-  (EC 2.3.1): guanidinoacetate + aminomalonyl-[L-seryl-carrier protein] + malonyl-[acp] + carbamoyl phosphate + H+ + NADPH + L-glutamate = (2S,3S,7R)-2,3-diamino-8-(1-carbamoyl-2-iminoimidazolidin-4-yl)-7-hydroxyoctanoate + soluble [acyl-carrier protein] + holo-[L-seryl-carrier protein] + phosphate + CO2 + H2O + NADP+ + 2-oxoglutarate
   note: natural substrates, generic, protein
   ids: MetaCyc RXN-16911
- 1-acylglycerol-3-phosphate O-acyltransferase (EC 2.3.1.51): palmitoleoyl-CoA + 1-palmitoyl-sn-glycerol 3-phosphate = 1-palmitoyl-2-palmitoleoyl-sn-glycerol 3-phosphate + coenzyme A
   note: natural substrates
   ids: MetaCyc RXN-17008
- 1-acylglycerol-3-phosphate O-acyltransferase (EC 2.3.1.51): palmitoleoyl-CoA + 1-cis-vaccenoyl-sn-glycerol-3-phosphate = 1-cis-vaccenoyl-2-palmitoleoyl-sn-glycerol-3-phosphate + coenzyme A
   note: natural substrates
   ids: MetaCyc RXN-17009
- 1-acylglycerol-3-phosphate O-acyltransferase (EC 2.3.1.51): cis-vaccenoyl-CoA + 1-palmitoyl-sn-glycerol 3-phosphate = 1-palmitoyl-2-cis-vaccenoyl phosphatidate + coenzyme A
   note: natural substrates
   ids: MetaCyc RXN-17010
- 1-acylglycerol-3-phosphate O-acyltransferase (EC 2.3.1.51): cis-vaccenoyl-CoA + 1-cis-vaccenoyl-sn-glycerol-3-phosphate = 1,2-bis-cis-vaccenoyl-phosphatidate + coenzyme A
   note: natural substrates
   ids: MetaCyc RXN-17011
- 1-acylglycerol-3-phosphate O-acyltransferase (EC 2.3.1.51): palmitoleoyl-[acp] + 1-palmitoyl-sn-glycerol 3-phosphate = 1-palmitoyl-2-palmitoleoyl-sn-glycerol 3-phosphate + soluble [acyl-carrier protein]
   note: natural substrates, generic, protein
   ids: MetaCyc RXN-17012
- 1-acylglycerol-3-phosphate O-acyltransferase (EC 2.3.1.51): palmitoleoyl-[acp] + 1-cis-vaccenoyl-sn-glycerol-3-phosphate = 1-cis-vaccenoyl-2-palmitoleoyl-sn-glycerol-3-phosphate + soluble [acyl-carrier protein]
   note: natural substrates, generic, protein
   ids: MetaCyc RXN-17013
- 1-acylglycerol-3-phosphate O-acyltransferase (EC 2.3.1.51): cis-vaccenoyl-[acp] + 1-palmitoyl-sn-glycerol 3-phosphate = 1-palmitoyl-2-cis-vaccenoyl phosphatidate + soluble [acyl-carrier protein]
   note: natural substrates, generic, protein
   ids: MetaCyc RXN-17014
- 1-acylglycerol-3-phosphate O-acyltransferase (EC 2.3.1.51): cis-vaccenoyl-[acp] + 1-cis-vaccenoyl-sn-glycerol-3-phosphate = 1,2-bis-cis-vaccenoyl-phosphatidate + soluble [acyl-carrier protein]
   note: natural substrates, generic, protein
   ids: MetaCyc RXN-17015
- glycerol-3-phosphate 1-O-acyltransferase (EC 2.3.1.15): myristoyl-[acp] + sn-glycerol 3-phosphate = 1-myristoyl-sn-glycerol 3-phosphate + soluble [acyl-carrier protein]
   note: natural substrates, generic, protein
   ids: MetaCyc RXN-17017
- 1-acylglycerol-3-phosphate O-acyltransferase (EC 2.3.1.51): palmitoleoyl-CoA + 1-myristoyl-sn-glycerol 3-phosphate = 1-myristoyl-2-palmitoleoyl-sn-glycerol 3-phosphate + coenzyme A
   note: natural substrates
   ids: MetaCyc RXN-17019
- 1-acylglycerol-3-phosphate O-acyltransferase (EC 2.3.1.51): palmitoleoyl-[acp] + 1-myristoyl-sn-glycerol 3-phosphate = 1-myristoyl-2-palmitoleoyl-sn-glycerol 3-phosphate + soluble [acyl-carrier protein]
   note: natural substrates, generic, protein
   ids: MetaCyc RXN-17020
- 1-acylglycerol-3-phosphate O-acyltransferase (EC 2.3.1.51): myristoyl-[acp] + 1-myristoyl-sn-glycerol 3-phosphate = 1,2-dimyristoyl-sn-glycerol 3-phosphate + soluble [acyl-carrier protein]
   note: natural substrates, generic, protein
   ids: MetaCyc RXN-17022
- 1-acylglycerol-3-phosphate O-acyltransferase (EC 2.3.1.51): myristoyl-CoA + 1-palmitoyl-sn-glycerol 3-phosphate = 1-palmitoyl-2-myristoyl phosphatidate + coenzyme A
   note: natural substrates
   ids: MetaCyc RXN-17023
- 1-acylglycerol-3-phosphate O-acyltransferase (EC 2.3.1.51): 1-palmitoyl-sn-glycerol 3-phosphate + myristoyl-[acp] = 1-palmitoyl-2-myristoyl phosphatidate + soluble [acyl-carrier protein]
   note: natural substrates, generic, protein
   ids: MetaCyc RXN-17024
- long-chain-acyl-CoA-trehalose acyltransferase (EC 2.3.1.279): palmitoyl-CoA + alpha,alpha-trehalose = 2-palmitoyl-trehalose + coenzyme A
   note: natural substrates
   ids: MetaCyc RXN-17176
- mycolipanoate synthase (EC 2.3.1.252): arachidoyl-CoA + (S)-methylmalonyl-CoA + NADPH + H+ + holo mycolipanoate synthase = C29-mycolipanoyl-[mycolipanoate synthase] + coenzyme A + CO2 + NADP+ + H2O
   note: natural substrates, protein
   ids: MetaCyc RXN-17180
- mycocerosate synthase (EC 2.3.1.111): stearoyl-[mycocerosate synthase] + (S)-methylmalonyl-CoA + NADPH + H+ = C30-mycocerosyl-[mycocerosate synthase] + coenzyme A + CO2 + NADP+ + H2O
   note: natural substrates, protein
   ids: MetaCyc RXN-17184
- mycocerosate synthase (EC 2.3.1.111): icosanoyl-[mycocerosate synthase] + (S)-methylmalonyl-CoA + NADPH + H+ = C32-mycocerosyl-[mycocerosate synthase] + coenzyme A + CO2 + NADP+ + H2O
   note: natural substrates, protein
   ids: MetaCyc RXN-17185
- mycolipanoate synthase (EC 2.3.1.252): stearoyl-CoA + (S)-methylmalonyl-CoA + NADPH + H+ + holo mycolipanoate synthase = C27-mycolipanoyl-[mycolipanoate synthase] + coenzyme A + CO2 + NADP+ + H2O
   note: natural substrates, protein
   ids: MetaCyc RXN-17186
- mycoketide-CoA synthase (EC 2.3.1.295): heptanoyl-CoA + malonyl-CoA + (S)-methylmalonyl-CoA + NADPH + H+ = C32-mycoketide-CoA + coenzyme A + CO2 + NADP+ + H2O
   note: natural substrates
   ids: MetaCyc RXN-17206
- (phenol)carboxyphthiodiolenone synthase (EC 2.3.1.292): arachidoyl-[(phenol)carboxyphthiodiolenone synthase] + malonyl-CoA + (S)-methylmalonyl-CoA + NADPH + H+ = C32-carboxyphthiodiolenone-[(phenol)carboxyphthiodiolenone synthase] + coenzyme A + CO2 + H2O + NADP+
   note: natural substrates, protein
   ids: MetaCyc RXN-17224
- phenolphthiocerol/phthiocerol/phthiodiolone dimycocerosyl transferase (EC 2.3.1.282): C35-phenolphthiocerol A + C30-mycocerosyl-[mycocerosate synthase] = C95-dimycocerosyl phenolphthiocerol + holo-[mycocerosate synthase]
   note: natural substrates, protein
   ids: MetaCyc RXN-17248
-  (EC 2.3.1.M8): palmitoleoyl-CoA + (S)-methylmalonyl-CoA + NADPH + H+ = (2E,9Z)-2-methyloctadeca-2,9-dienoate + coenzyme A + CO2 + NADP+
   note: natural substrates
   ids: MetaCyc RXN-17257
- phenolphthiocerol/phthiocerol/phthiodiolone dimycocerosyl transferase (EC 2.3.1.282): phthiodiolone + tetramethylated mycocerosyl-[mycocerosate synthase] = dimycocerosyl phthiodiolone + holo-[mycocerosate synthase]
   note: natural substrates, protein
   ids: MetaCyc RXN-17260
- (phenol)carboxyphthiodiolenone synthase (EC 2.3.1.292): long-chain acyl-[(phenol)carboxyphthiodiolenone synthase] + malonyl-CoA + (S)-methylmalonyl-CoA + NADPH + H+ = carboxyphthiodiolenone-[(phenol)carboxyphthiodiolenone synthase] + NADP+ + H2O + CO2 + coenzyme A
   note: natural substrates, generic, protein
   ids: MetaCyc RXN-17272
- long-chain-acyl-CoA-trehalose acyltransferase (EC 2.3.1.279): stearoyl-CoA + alpha,alpha-trehalose = 2-stearoyl-trehalose + coenzyme A
   note: natural substrates
   ids: MetaCyc RXN-17316
- phthioceranic/hydroxyphthioceranic acid synthase (EC 2.3.1.287): palmitoyl-[(hydroxy)phthioceranate synthase] + (S)-methylmalonyl-CoA + NADPH + H+ = C40-hydroxyphthioceranyl-[(hydroxy)phthioceranate synthase] + coenzyme A + CO2 + NADP+ + H2O
   note: natural substrates, protein
   ids: MetaCyc RXN-17324
- 2'-acyl-2-O-sulfo-trehalose (hydroxy)phthioceranyltransferase (EC 2.3.1.283): (hydroxy)phthioceranyl-[(hydroxy)phthioceranate synthase] + 2'-palmitoyl/stearoyl-2-O-sulfo-alpha,alpha-trehalose = 3'-(hydroxy)phthioceranyl-2'-palmitoyl(stearoyl)-2-O-sulfo-alpha,alpha-trehalose + holo-[(hydroxy)phthioceranate synthase]
   note: natural substrates, protein
   ids: MetaCyc RXN-17327
-  (EC 2.3.1): marinoloyl-CoA C + holothin = thiomarinol C + coenzyme A
   note: natural substrates
   ids: MetaCyc RXN-17563
- 2-heptyl-4(1H)-quinolone synthase (EC 2.3.1.230): octanoyl-CoA + 2-(hydroxylamino)benzoylacetate + H+ = 2-heptyl-4-hydroxyquinoline N-oxide + coenzyme A + CO2 + H2O
   note: This is a multi-step reaction that has not been completely characterized |CITS: [20738404]|.; natural substrates
   ids: MetaCyc RXN-17715
- acetyl-CoA C-acyltransferase (EC 2.3.1.16): palmitoleoyl-CoA + acetyl-CoA = 3-oxo-(11Z)-octadecenoyl-CoA + coenzyme A
   note: natural substrates
   ids: MetaCyc RXN-17787
- acetyl-CoA C-acyltransferase (EC 2.3.1.16): (7Z)-tetradecenoyl-CoA + acetyl-CoA = 3-oxo-(9Z)-hexadecenoyl-CoA + coenzyme A
   note: natural substrates
   ids: MetaCyc RXN-17791
- acetyl-CoA C-acyltransferase (EC 2.3.1.16): (5Z)-dodecenoyl-CoA + acetyl-CoA = 3-oxo-(7Z)-tetradecenoyl-CoA + coenzyme A
   note: natural substrates
   ids: MetaCyc RXN-17795
- acetyl-CoA C-acyltransferase (EC 2.3.1.16): (3Z)-dec-3-enoyl-CoA + acetyl-CoA = 3-oxo-(5Z)-dodecenoyl-CoA + coenzyme A
   note: natural substrates
   ids: MetaCyc RXN-17799
- (aminoalkyl)phosphonate N-acetyltransferase (EC 2.3.1.280): [(S)-1-aminoethyl]phosphonate + acetyl-CoA = [(1S)-1-acetamidoethyl]phosphonate + coenzyme A + H+
   note: natural substrates
   ids: MetaCyc RXN-17960
- (aminoalkyl)phosphonate N-acetyltransferase (EC 2.3.1.280): [(R)-1-aminoethyl]phosphonate + acetyl-CoA = [(1R)-1-acetamidoethyl]phosphonate + coenzyme A + H+
   note: natural substrates
   ids: MetaCyc RXN-17961
- (aminoalkyl)phosphonate N-acetyltransferase (EC 2.3.1.280): (3-aminopropyl)phosphonate + acetyl-CoA = (2-acetamidopropyl)phosphonate + coenzyme A + H+
   note: natural substrates
   ids: MetaCyc RXN-17963
- mycocerosate synthase (EC 2.3.1.111): long-chain fatty acyl-[mycocerosate synthase] + (S)-methylmalonyl-CoA + NADPH + H+ = trimethylated mycocerosyl-[mycocerosate synthase] + coenzyme A + CO2 + NADP+ + H2O
   note: natural substrates, generic, protein
   ids: MetaCyc RXN-18051
-  (EC 2.3.1.M32): 2-O-D-alanyl-1-O-phosphatidylglycerol + non-D-alanylated teichoate precursor = phosphatidylglycerol + teichoate
   note: natural substrates, generic
   ids: MetaCyc RXN-18143
- 2-oxo-3-(phosphooxy)propyl 3-oxoalkanoate synthase (EC 2.3.1.277): 7-methyl-3-oxooctanoyl-[acp] + glycerone phosphate = 2-oxo-3-(phosphooxy)propyl 7-methyl-3-oxooctanoate + soluble [acyl-carrier protein]
   note: natural substrates, generic, protein
   ids: MetaCyc RXN-18639
-  (EC 2.3.1): acetyl-CoA + malonyl-CoA + 1,4,5,10,13-pentahydroxy-Delta2,3-protoilludene + H+ = melledonol + CO2 + coenzyme A + H2O
   note: natural substrates
   ids: MetaCyc RXN-18833
-  (EC 2.3.1): acetyl-CoA + malonyl-CoA + 1,4,5-trihydroxy-Delta2,3-protoilludene + H+ = melleolide F + coenzyme A + CO2 + H2O
   note: natural substrates
   ids: MetaCyc RXN-18834
-  (EC 2.3.1.M47): (E)-caffeoyl-CoA + malonyl-CoA + H+ = hispidin + CO2 + coenzyme A
   note: natural substrates
   ids: MetaCyc RXN-19128
-  (EC 2.3.1.M50): myristoyl-CoA + [protein]-L-lysine = [protein]-N-myristoyl-L-lysine + coenzyme A + H+
   note: natural substrates, protein
   ids: MetaCyc RXN-19325
-  (EC 2.3.1): acetyl-CoA + cis-vaccenyl alcohol = cis-vaccenyl acetate + coenzyme A
   note: natural substrates
   ids: MetaCyc RXN-19417
- 2-acylglycerol O-acyltransferase (EC 2.3.1.22): 2-oleoylglycerol + acyl-CoA = 1-acyl,2-oleoyl-sn-glycerol + coenzyme A
   note: natural substrates, generic
   ids: MetaCyc RXN-19427
- diamine N-acetyltransferase (EC 2.3.1.57): acetyl-CoA + propane-1,3-diamine = N-(3-aminopropyl)acetamide + coenzyme A + H+
   note: natural substrates
   ids: MetaCyc RXN-19536
- cysteine-S-conjugate N-acetyltransferase (EC 2.3.1.80): felinine + acetyl-CoA = N-acetylfelinine + coenzyme A + H+
   note: natural substrates
   ids: MetaCyc RXN-19733
- apolipoprotein N-acyltransferase (EC 2.3.1.269): (S-diacyl-sn-glyceryl)-L-cysteinyl-[apolipoprotein] + phosphatidylethanolamine = N-acyl-(S-diacyl-sn-glyceryl)-L-cysteinyl-[lipoprotein] + 1-lysophosphatidylethanolamine + H+
   note: natural substrates, generic, protein
   ids: MetaCyc RXN-19774
- meromycolic acid 3-oxoacyl-(acyl carrier protein) synthase I (EC 2.3.1.293): ultra-long-chain mono-unsaturated acyl-[acp] + malonyl-[acp] + H+ = ultra-long-chain mono-unsaturated 3-oxo-fatty acyl-[acp] + soluble [acyl-carrier protein] + CO2
   note: natural substrates, generic, protein
   ids: MetaCyc RXN-19846
- meromycolic acid 3-oxoacyl-(acyl carrier protein) synthase II (EC 2.3.1.294): ultra-long-chain di-unsaturated fattyl acyl-[acp] + malonyl-[acp] + H+ = ultra-long-chain di-unsaturated 3-oxo-fatty-acyl-[acp] + soluble [acyl-carrier protein] + CO2
   note: natural substrates, generic, protein
   ids: MetaCyc RXN-19847
- sterol O-acyltransferase (EC 2.3.1.26): propanoyl-CoA + cholesterol = cholesteryl propanoate + coenzyme A
   note: natural substrates
   ids: MetaCyc RXN-20219
- sterol O-acyltransferase (EC 2.3.1.26): pentanoyl-CoA + cholesterol = cholesteryl pentanoate + coenzyme A
   note: natural substrates
   ids: MetaCyc RXN-20220
- sterol O-acyltransferase (EC 2.3.1.26): (15Z)-tetracosenoyl-CoA + cholesterol = cholesteryl nervonate + coenzyme A
   note: natural substrates
   ids: MetaCyc RXN-20222
- sterol O-acyltransferase (EC 2.3.1.26): hexanoyl-CoA + cholesterol = cholesteryl hexanoate + coenzyme A
   note: natural substrates
   ids: MetaCyc RXN-20224
- sterol O-acyltransferase (EC 2.3.1.26): (13Z)-docosenoyl-CoA + cholesterol = cholesteryl erucate + coenzyme A
   note: natural substrates
   ids: MetaCyc RXN-20225
- sterol O-acyltransferase (EC 2.3.1.26): decanoyl-CoA + cholesterol = cholesteryl decanoate + coenzyme A
   note: natural substrates
   ids: MetaCyc RXN-20227
- sterol O-acyltransferase (EC 2.3.1.26): butanoyl-CoA + cholesterol = cholesteryl butanoate + coenzyme A
   note: natural substrates
   ids: MetaCyc RXN-20228
- sterol O-acyltransferase (EC 2.3.1.26): gamma-linolenoyl-CoA + cholesterol = cholesteryl gamma-linolenate + coenzyme A
   note: natural substrates
   ids: MetaCyc RXN-20229
- sterol O-acyltransferase (EC 2.3.1.26): (13Z,16Z)-docosa-13,16-dienoyl-CoA + cholesterol = cholest-5-en-3beta-yl (13Z,16Z-docosadienoate) + coenzyme A
   note: natural substrates
   ids: MetaCyc RXN-20230
- sterol O-acyltransferase (EC 2.3.1.26): arachidonoyl-CoA + cholesterol = cholesteryl arachidonate + coenzyme A
   note: natural substrates
   ids: MetaCyc RXN-20232
- ultra-long-chain ceramide synthase (EC 2.3.1.298): 30-hydroxytriacontanoyl-CoA + sphingosine = N-(30-hydroxytriacontanoyl)-sphingosine + coenzyme A + H+
   note: natural substrates
   ids: MetaCyc RXN-20356
- omega-hydroxyceramide transacylase (EC 2.3.1.296): linoleate-containing triacyl-sn-glycerol + N-(30-hydroxytriacontanoyl)-sphingosine = ceramide E(C30:0)OS(C18:1) + diacyl-sn-glycerol
   note: natural substrates, generic
   ids: MetaCyc RXN-20357
- ultra-long-chain ceramide synthase (EC 2.3.1.298): 30-hydroxytriacontanoyl-CoA + (6R)-6-hydroxysphingosine = N-(30-hydroxytriacontanoyl)-(6R)-6-hydroxysphingosine + coenzyme A + H+
   note: natural substrates
   ids: MetaCyc RXN-20358
- omega-hydroxyceramide transacylase (EC 2.3.1.296): linoleate-containing triacyl-sn-glycerol + N-(30-hydroxytriacontanoyl)-(6R)-6-hydroxysphingosine = ceramide E(C30:0)OH(C18:1) + diacyl-sn-glycerol
   note: natural substrates, generic
   ids: MetaCyc RXN-20359
- ultra-long-chain ceramide synthase (EC 2.3.1.298): 30-hydroxytriacontanoyl-CoA + phytosphingosine = N-(30-hydroxytriacontanoyl)-phytosphingosine + coenzyme A + H+
   note: natural substrates
   ids: MetaCyc RXN-20360
- omega-hydroxyceramide transacylase (EC 2.3.1.296): linoleate-containing triacyl-sn-glycerol + N-(30-hydroxytriacontanoyl)-phytosphingosine = ceramide E(C30:0)OP(C18:0) + diacyl-sn-glycerol
   note: natural substrates, generic
   ids: MetaCyc RXN-20361
- very-long-chain 3-oxoacyl-CoA synthase (EC 2.3.1.199): malonyl-CoA + (15Z)-tetracosenoyl-CoA + H+ = (17Z)-3-oxohexacosenoyl-CoA + CO2 + coenzyme A
   note: natural substrates
   ids: MetaCyc RXN-20383
- very-long-chain 3-oxoacyl-CoA synthase (EC 2.3.1.199): malonyl-CoA + (6Z,9Z,12Z,15Z,18Z)-tetracosapentaenoyl-CoA + H+ = (8Z,11Z,14Z,17Z,20Z)-3-oxohexacosapentaenoyl-CoA + CO2 + coenzyme A
   note: natural substrates
   ids: MetaCyc RXN-20384
- very-long-chain 3-oxoacyl-CoA synthase (EC 2.3.1.199): malonyl-CoA + (9Z,12Z,15Z,18Z)-tetracosatetraenoyl-CoA + H+ = (11Z,14Z,17Z,20Z)-3-oxohexacosatetraenoyl-CoA + CO2 + coenzyme A
   note: natural substrates
   ids: MetaCyc RXN-20385
- very-long-chain 3-oxoacyl-CoA synthase (EC 2.3.1.199): malonyl-CoA + (6Z,9Z,12Z,15Z,18Z,21Z)-tetracosahexaenoyl-CoA + H+ = (8Z,11Z,14Z,17Z,20Z,23Z)-3-oxohexacosahexaenoyl-CoA + CO2 + coenzyme A
   note: natural substrates
   ids: MetaCyc RXN-20386
- ultra-long-chain ceramide synthase (EC 2.3.1.298): 30-hydroxytriacontanoyl-CoA + sphinganine = N-(30-hydroxytriacontanoyl)-sphinganine + coenzyme A + H+
   note: natural substrates
   ids: MetaCyc RXN-20387
- omega-hydroxyceramide transacylase (EC 2.3.1.296): linoleate-containing triacyl-sn-glycerol + N-(30-hydroxytriacontanoyl)-sphinganine = ceramide E(C30:0)OdS(C18:0) + diacyl-sn-glycerol
   note: natural substrates, generic
   ids: MetaCyc RXN-20388
-  (EC 2.3.1.M71): long-chain fatty acyl-CoA + sphingoid base = long-chain ceramide + coenzyme A + H+
   note: natural substrates, generic, protein
   ids: MetaCyc RXN-20402
- sphingosine N-acyltransferase (EC 2.3.1.24): acyl-CoA + sphinga-4,8-dienine = (4E)-4-sphinga-4,8-dienine ceramide + coenzyme A + H+
   note: natural substrates, generic
   ids: MetaCyc RXN-20403
- sphingosine N-acyltransferase (EC 2.3.1.24): acyl-CoA + (4E,8Z)-sphinga-4,8-dienine = (4E,8Z)-4-sphinga-4,8-dienine ceramide + coenzyme A + H+
   note: natural substrates, generic
   ids: MetaCyc RXN-20404
- sphingosine N-acyltransferase (EC 2.3.1.24): acyl-CoA + (4E,8E)-sphinga-4,8-dienine = (4E,8E)-sphinga-4,8-dienine ceramide + coenzyme A + H+
   note: natural substrates, generic
   ids: MetaCyc RXN-20405
-  (EC 2.3.1.dp): cyclohexane-1-carbonyl-CoA + de(cyclohexane-1-carbonyl)-thiazinotrienomycin E = thiazinotrienomycin E + coenzyme A + H+
   note: natural substrates
   ids: MetaCyc RXN-20427
-  (EC 2.3.1.M81): 2-[(2R,5R,6R)-2-hydroxy-5,6-dimethyl-4-methylideneoxan-2-yl]acetyl-[PedI polyketide synthase] + malonyl-[PedD acyl-carrier protein] + holo [PedF polyketide synthase] + S-adenosyl-L-methionine + NADPH + ATP + glycine + H+ = (3S)-3-hydroxy-4-[(4R,6S)-4-hydroxy-6-({2-[(2R,5R,6R)-2-hydroxy-5,6-dimethyl-4-methylideneoxan-2-yl]acetamido}methyl)-3,3-dimethyloxan-2-yl]butanoyl-[PedF polyketide synthase] + holo [PedI polyketide synthase] + holo [PedD acyl-carrier protein] + CO2 + S-adenosyl-L-homocysteine + H2O + NADP+ + AMP + diphosphate
   note: natural substrates, generic, polymer, protein
   ids: MetaCyc RXN-20497
-  (EC 2.3.1.M82): phosphatidylcholine + phosphatidylethanolamine = N-acylphosphatidylethanolamine + 1-lysophosphatidylcholine + H+
   note: natural substrates, generic
   ids: MetaCyc RXN-20510
-  (EC 2.3.1.M83): acetyl-CoA + 3-oxoadipate = succinyl-CoA + acetoacetate
   note: natural substrates
   ids: MetaCyc RXN-20775
-  (EC 2.3.1.M84): 3,5-dioxohexanoate + acetyl-CoA = acetoacetate + acetoacetyl-CoA
   note: natural substrates
   ids: MetaCyc RXN-20776
- lipid IVA palmitoyltransferase (EC 2.3.1.251): 1-palmitoyl-2-acyl-phosphatidylserine + lipid A-core oligosaccharide (E. coli K-12 core type) = hepta-acylated core oligosaccharide lipid A (E. coli K-12 type) + 1-lysophosphatidylserine
   note: natural substrates, generic, polymer
   ids: MetaCyc RXN-20913
- lipid IVA palmitoyltransferase (EC 2.3.1.251): 1-palmitoyl-2-acyl-phosphatidylethanolamine + lipid A-core oligosaccharide (E. coli K-12 core type) = hepta-acylated core oligosaccharide lipid A (E. coli K-12 type) + 1-lysophosphatidylethanolamine
   note: natural substrates, generic, polymer
   ids: MetaCyc RXN-20914
- lipid IVA palmitoyltransferase (EC 2.3.1.251): 1-palmitoyl-2-acyl-phosphatidylglycerol + lipid A-core oligosaccharide (E. coli K-12 core type) = hepta-acylated core oligosaccharide lipid A (E. coli K-12 type) + 1-lysophosphatidylglycerol
   note: natural substrates, generic, polymer
   ids: MetaCyc RXN-20915
- lipid IVA palmitoyltransferase (EC 2.3.1.251): 1-palmitoyl-2-acyl-sn-glycerol 3-phosphate + lipid A-core oligosaccharide (E. coli K-12 core type) = hepta-acylated core oligosaccharide lipid A (E. coli K-12 type) + 1-lysophosphatidate
   note: The acyltransferase reaction mediated by PagP occurs within the outer membrane; it is incorrectly represented here as 'periplasmic' due to software limitations.; natural substrates, generic, polymer
   ids: MetaCyc RXN-20916
- lipid IVA palmitoyltransferase (EC 2.3.1.251): 1,2-dipalmitoyl-phosphatidylserine + lipid IVA (E. coli) = lipid IVB + 2-palmitoyl-sn-glycero-3-phosphoserine
   note: The acyltransferase reaction mediated by PagP occurs within the outer membrane; it is incorrectly represented here as 'periplasmic' due to software limitations.; natural substrates
   ids: MetaCyc RXN-20919
- beta-ketoacyl-[acyl-carrier-protein] synthase I (EC 2.3.1.41): medium-chain fatty acyl-[acp] + malonyl-[acp] + H+ = medium-chain 3-oxoacyl-[acp] + CO2 + soluble [acyl-carrier protein]
   note: natural substrates, generic, protein
   ids: MetaCyc RXN-20947
-  (EC 2.3.1): acetyl-CoA + gitoxigenin = oleandrigenin + coenzyme A
   note: natural substrates
   ids: MetaCyc RXN-20984
- poly[(R)-3-hydroxyalkanoate] polymerase (EC 2.3.1.304): (3R)-hydroxynonanoyl-CoA + poly[(R)-3-hydroxynonanoate] = poly[(R)-3-hydroxynonanoate] + coenzyme A
   note: natural substrates, generic, polymer
   ids: MetaCyc RXN-21038
- poly[(R)-3-hydroxyalkanoate] polymerase (EC 2.3.1.304): 2,3,4-saturated (3R)-3-hydroxyacyl-CoA + poly[(R)-3-hydroxyalkanoate] = poly[(R)-3-hydroxyalkanoate] + coenzyme A
   note: natural substrates, generic, polymer
   ids: MetaCyc RXN-21039
- acetyl-CoA C-acyltransferase (EC 2.3.1.16): glycolyl-CoA + acetyl-CoA = 4-hydroxy-3-oxobutanoyl-CoA + coenzyme A
   note: natural substrates
   ids: MetaCyc RXN-21225
- carnitine O-acetyltransferase (EC 2.3.1.7): glycolyl-CoA + L-carnitine = O-glycolyl-L-carnitine + coenzyme A
   note: natural substrates
   ids: MetaCyc RXN-21226
- acetyl-CoA C-acyltransferase (EC 2.3.1.16): 2,3,4-saturated fatty acyl CoA + propanoyl-CoA = 2-methyl-3-oxoacyl-CoA + coenzyme A
   note: natural substrates, generic
   ids: MetaCyc RXN-21757
-  (EC 2.3.1): acetyl-CoA + alpha-L-Fuc-(1rarr3)-beta-D-Ribf-(1rarr4)-[alpha-L-Fuc-(1rarr2)]-beta-D-Gal-(1rarr3)-alpha-D-GlcNAc-PP-Und = coenzyme A + 3-O-acetyl-alpha-L-Fuc-(1rarr3)-beta-D-Ribf-(1rarr4)-[alpha-L-Fuc-(1rarr2)]-beta-D-Gal-(1rarr3)-alpha-D-GlcNAc-PP-Und
   note: natural substrates
   ids: MetaCyc RXN-21896
-  (EC 2.3.1): acetyl-CoA + Escherichia coli serotype O:157 O antigen = coenzyme A + Salmonella enterica serotype O:30 O antigen (Landau)
   note: natural substrates, protein
   ids: MetaCyc RXN-21951
-  (EC 2.3.1): acetyl-CoA + alpha-D-Gal-(1rarr6)-alpha-D-Gal-(1rarr4)-[beta-D-Glc-(1rarr3)]-alpha-D-GalNAc-(1rarr3)-alpha-D-GalNAc-diphospho-ditrans,octacis-undecaprenol = coenzyme A + alpha-D-Gal-(1rarr6)-alpha-D-Gal-(1rarr4)-[beta-D-Glc-(1rarr3)]-alpha-D-GalNAc-(1rarr3)-6-O-acetyl-alpha-D-GalNAc-diphospho-ditrans,octacis-undecaprenol
   note: natural substrates
   ids: MetaCyc RXN-21970
-  (EC 2.3.1): acetyl-CoA + beta-D-Galf-(1rarr3)-alpha-D-Gal-PP-Und = coenzyme A + 2-O-acetyl-beta-D-Galf-(1rarr3)-alpha-D-Gal-PP-Und
   note: natural substrates
   ids: MetaCyc RXN-21972
-  (EC 2.3.1): acetyl-CoA + indoxyl = N-acetylindoxyl + coenzyme A
   note: natural substrates
   ids: MetaCyc RXN-22054
-  (EC 2.3.1): acetyl-CoA + alpha-D-Galf-(1rarr4)-alpha-D-Gal-(1rarr3)-beta-D-ManNAc-(1rarr6)-beta-D-Galf-(1rarr3)-alpha-D-GlcNAc-PP-Und = alpha-D-Galf-(1rarr4)-alpha-D-Gal-(1rarr3)-beta-D-ManNAc-(1rarr6)-2-O-acetyl-beta-D-Galf-(1rarr3)-alpha-D-GlcNAc-PP-Und + coenzyme A
   note: natural substrates
   ids: MetaCyc RXN-22066
-  (EC 2.3.1): acetyl-CoA + alpha-Neu5Ac-(2rarr6)-beta-D-Gal-(1rarr6)-beta-D-Glcl-(1rarr3)-beta-D-Gal-(1rarr3)-alpha-D-GalNAc-PP-Und = alpha-Neu5,7,9Ac3-(2rarr6)-beta-D-Gal-(1rarr6)-beta-D-Glcl-(1rarr3)-beta-D-Gal-(1rarr3)-alpha-D-GalNAc-PP-Und + coenzyme A
   note: natural substrates
   ids: MetaCyc RXN-22082
- carnitine O-palmitoyltransferase (EC 2.3.1.21): arachidonoyl-CoA + L-carnitine = O-arachidonyl-L-carnitine + coenzyme A
   note: natural substrates
   ids: MetaCyc RXN-22185
-  (EC 2.3.1): acetyl-CoA + Escherichia coli serotype O:71/Salmonella enterica serotype O:28ac pre-O antigen = Escherichia coli serotype O:71 O antigen + coenzyme A
   note: natural substrates, protein
   ids: MetaCyc RXN-22210
-  (EC 2.3.1): P. gingivalis capped core I-lipid A (penta-acylated) + Porphyromonas gingivalis W50 O antigen = P. gingivalis O-LPS + di-trans,octa-cis-undecaprenyl diphosphate + H+
   note: natural substrates, generic, protein
   ids: MetaCyc RXN-22254
-  (EC 2.3.1): acetyl-CoA + (3-amino-4-hydroxyphenyl)(methyl)arsinate = (3-acetamido-4-hydroxyphenyl)(methyl)arsinate + coenzyme A
   note: natural substrates
   ids: MetaCyc RXN-22364
- acyl-[acyl-carrier protein]—UDP-2-acetamido-3-amino-2,3-dideoxy-alpha-D-glucopyranose N-acyltransferase (EC 2.3.1.305): (3R)-3-hydroxydodecanoyl-[acp] + UDP-2-acetamido-3-amino-2,3-dideoxy-alpha-D-glucopyranose = UDP-2-acetamido-2,3-dideoxy-3-{[(3R)-3-hydroxydodecanoyl]amino}-alpha-D-glucopyranose + soluble [acyl-carrier protein]
   note: natural substrates, generic, protein
   ids: MetaCyc RXN-22426
-  (EC 2.3.1): cyclic beta-1,2-glucan + succinyl-CoA = succinylated cyclic beta-1,2-glucan + coenzyme A
   note: natural substrates, polymer
   ids: MetaCyc RXN-22507
-  (EC 2.3.1): Brucella abortus O antigen (A form) + lipid A-core oligosaccharide (Brucella) = lipopolysaccharide (Brucella abortus) + di-trans,octa-cis-undecaprenyl diphosphate + H+
   note: natural substrates, generic, polymer, protein
   ids: MetaCyc RXN-22509
-  (EC 2.3.1): enterobacterial common antigen + lipid A-core oligosaccharide (E. coli K-12 core type) = enterobacterial common antigen-core oligosaccharide-lipid A (E. coli K-12 core type) + di-trans,octa-cis-undecaprenyl diphosphate + H+
   note: natural substrates, generic, polymer, protein
   ids: MetaCyc RXN-22510
- tubulin N-terminal N-acetyltransferase NAT9 (EC 2.3.1.308): acetyl-CoA + N-terminal L-methionyl-[tubulin] = N-terminal-Nalpha-acetyl-L-methionyl-[protein] + coenzyme A + H+
   note: natural substrates, protein
   ids: MetaCyc RXN-22633
-  (EC 2.3.1.dz): L-lysyl-[L-lysyl-carrier protein] + (3R)-3-isocyanyl-fatty acyl-[acp] + NADPH = isonitrile lipopeptide + holo-[L-lysyl-carrier protein] + soluble [acyl-carrier protein] + NADP+
   note: natural substrates, generic, protein
   ids: MetaCyc RXN-22681
-  (EC 2.3.1): acetyl-CoA + malonyl-CoA + S-adenosyl-L-methionine + H+ = 3-methylorsellinate + coenzyme A + CO2 + S-adenosyl-L-homocysteine
   note: natural substrates
   ids: MetaCyc RXN-22745
-  (EC 2.3.1.M104): acetyl-CoA + octanoyl-CoA + malonyl-CoA + H+ = 4-O-demethylsphaerophorin + coenzyme A + CO2 + H2O
   note: natural substrates
   ids: MetaCyc RXN-22747
-  (EC 2.3.1.M105): acetyl-CoA + malonyl-CoA + H+ = lecanorate + coenzyme A + CO2 + H2O
   note: natural substrates
   ids: MetaCyc RXN-22748
-  (EC 2.3.1): orsellinoyl-[pks] + 1,4,5,10,13-pentahydroxy-Delta2,3-protoilludene = melledonol + holo acp domain within a [polyketide synthase]
   note: natural substrates, generic, polymer, protein
   ids: MetaCyc RXN-22754
-  (EC 2.3.1): malonyl-CoA + naringin = 6-O-malonylnaringin + coenzyme A
   note: natural substrates
   ids: MetaCyc RXN-22899
-  (EC 2.3.1): [lipoyl-carrier protein]-N6-[(R)-lipoyl]-L-lysine + NAD+ + H+ = [lipoyl-carrier protein]-L-lysine + O-lipoyl-ADP-ribose nicotinamide
   note: natural substrates, protein
   ids: MetaCyc RXN-22964
-  (EC 2.3.1.M107): isobutanoyl-CoA + urauchimycin B = antimycin A7a + coenzyme A
   note: natural substrates
   ids: MetaCyc RXN-23208
-  (EC 2.3.1): acetyl-CoA + 5'-O-{(3-aminopropoxy)[L-alpha-aspartyl)amino]phosphoryl}adenosine = 5'-O-{(3-acetylaminopropoxy)[L-alpha-aspartyl)amino]phosphoryl}adenosine + coenzyme A + H+
   note: natural substrates
   ids: MetaCyc RXN-23337
-  (EC 2.3.1): L-2-aminoadipate + acetyl-CoA = H+ + N2-acetyl-alpha-aminoadipate + coenzyme A
   note: natural substrates
   ids: MetaCyc RXN-5181
-  (EC 2.3.1): 3-methylbutanoyl-CoA + malonyl-CoA + H+ = 6-isobutyl-4-hydroxy-2-pyrone + coenzyme A + CO2
   note: This is a side reaction catalyzed by |FRAME: EC-2.3.1.156| in vitro. It's relevance to the in vivo function of the enzyme is not known |CITS: [15170123]|.; natural substrates
   ids: MetaCyc RXN-7825
-  (EC 2.3.1): 3-methylbutanoyl-CoA + malonyl-CoA + H+ = 6-(4-methyl-2-oxopentyl)-4-hydroxy-2-pyrone + coenzyme A + CO2
   note: This is a side reaction catalyzed by |FRAME: EC-2.3.1.156| in vitro. It's relevance to the in vivo function of the enzyme is not known |CITS: [15170123]|.; natural substrates
   ids: MetaCyc RXN-7826
-  (EC 2.3.1): 7-O-beta-D-glucosyl-7-hydroxyflavone + malonyl-CoA = 7-hydroxyflavone 7-O-(6-malonyl-beta-D-glucoside) + coenzyme A
   note: natural substrates
   ids: MetaCyc RXN-8356
- beta-ketoacyl-[acyl-carrier-protein] synthase I (EC 2.3.1.41): myristoyl-[acp] + malonyl-CoA + H+ = 3-oxohexadecanoyl-[acp] + CO2 + coenzyme A
   note: natural substrates
   ids: MetaCyc RXN-9654
- lipid IVA palmitoyltransferase (EC 2.3.1.251): 1-palmitoyl-2-acyl-sn-glycero-3-phosphocholine + lipid A (E. coli) = hepta-acylated lipid A (E. coli) + 1-lysophosphatidylcholine
   note: natural substrates, generic
   ids: MetaCyc RXN0-1842
- 1-acylglycerol-3-phosphate O-acyltransferase (EC 2.3.1.51): 2,3,4-saturated fatty acyl-[acp] + 2,3,4-saturated 2-lysophosphatidate = 2,3,4-saturated 1,2-diacyl-sn-glycerol 3-phosphate + soluble [acyl-carrier protein]
   note: natural substrates, generic, protein
   ids: MetaCyc RXN0-5514
- 1-acylglycerol-3-phosphate O-acyltransferase (EC 2.3.1.51): palmitoyl-[acp] + 1-palmitoyl-sn-glycerol 3-phosphate = dipalmitoyl phosphatidate + soluble [acyl-carrier protein]
   note: natural substrates, generic, protein
   ids: MetaCyc RXN0-6705
- diamine N-acetyltransferase (EC 2.3.1.57): acetyl-CoA + spermidine = N8-acetylspermidine + H+ + coenzyme A
   note: natural substrates
   ids: MetaCyc RXN0-7165
-  (EC 2.3.1): 2,4-di(2-methyl)butanoyl-3-(4-methyl)pentanoyl-sucrose + isobutanoyl-CoA = 2,4-di(2-methyl)butanoyl-3-(4-methyl)pentanoyl-6-isobutanoyl-sucrose + coenzyme A
   note: natural substrates
   ids: MetaCyc RXN18C3-109
-  (EC 2.3.1): 2,4-di(2-methyl)butanoyl-3-(4-methyl)pentanoyl-sucrose + (2S)-2-methylbutanoyl-CoA = 2,4,6-tri(2-methyl)butanoyl-3-(4-methyl)pentanoyl-sucrose + coenzyme A
   note: natural substrates
   ids: MetaCyc RXN18C3-110
-  (EC 2.3.1): 2,4-di(2-methyl)butanoyl-3-(5-methyl)hexanoyl-sucrose + isobutanoyl-CoA = 2,4-di(2-methyl)butanoyl-3-(5-methyl)hexanoyl-6-isobutanoyl-sucrose + coenzyme A
   note: natural substrates
   ids: MetaCyc RXN18C3-111